A drug group

The drug group described above: Sotrastaurin
KEGG drug group DG01406

Members
D09671  Sotrastaurin (USAN/INN)
D09718  Sotrastaurin acetate (USAN)
